Regulon: FMN regulon
Species: Carboxydothermus hydrogenoformans Z-2901
Database: RegPrecise 3
Biological process: Riboflavin biosynthesis
Effector: Flavin mononucleotide
Regulator family: RF00050
Regulog: FMN - Thermoanaerobacterales
Regulator type: RNA regulatory element
Size: 4 genes in 1 operons
Method: comparative genomics reconstruction; positions are relative to the first gene's start codon

Regulated operons:
- ribD-ribE-ribBA-ribH. Element: TTACTACCTTCGGGG... at -196 (score 119.8). Genes: ribD (CHY_1475): Diaminohydroxyphosphoribosylaminopyrimidine deaminase (EC 3.5.4.26) / 5-amino-6-(5-phosphoribosylamino)uracil reductase (EC 1.1.1.193); ribE (CHY_1474): Riboflavin synthase alpha chain (EC 2.5.1.9); ribBA (CHY_1473): 3,4-dihydroxy-2-butanone 4-phosphate synthase / GTP cyclohydrolase II (EC 3.5.4.25); ribH (CHY_1472): 6,7-dimethyl-8-ribityllumazine synthase (EC 2.5.1.9).
